Text mining of the figure suggests these Homo sapiens genes: POT1, LPA, CSTA, REG3A, ASAP2, MRPS30, PAPOLA, PDAP1, TUSC2, ASAP1, TMED7, LINC01194, PRODH

Caption: Overview of different pathways involved in FA synthesis and storage and degradation of neutral lipids. Synthesis of FA (Acyl-CoA) is catalyzed by the FA synthesis complex from the basic blocks acetyl-CoA and malonyl-CoA. Acyl-CoA can be stored either as SE or as TAG. The synthesis of SE is catalyzed by SE synthases homologous to the human acyl-CoA:cholesterol acyltransferase and their mobilization by the SE hydrolases, releasing sterol and FFA. The synthesis of TAG require acyl-CoA and G3P. G3P could be produced from glycerol or from DHAP. GUT1 encodes a glycerol kinase that converts glycerol to G3P in the cytosol. The product of this reaction can be oxidized to DHAP by the G3PDH encoded by the GUT2 gene. DHAP can enter either glycolysis or gluconeogenesis. G3P could also be used as a skeleton for TAG synthesis. Three acyls are added to the G3P backbone to give TAG, and this process requires four enzymatic steps. First, an acyl is added at the sn-1 position of G3P by a G3P acyltransferase to produce LPA, and then a second acyl is added at the sn-2 position by a 1-acyl G3P acyltransferase to produce PA, which is then dephosphorylated by PAP, yielding DAG. Finally, the third acyl can be added at the sn-3 position either by the acetyl-CoA-dependent pathway (directly from acyl-CoA) or by the acetyl-CoA-independent pathway (from a glycerophospholipid). TAG can be mobilized by the conversion to FFA and DAG upon hydrolysis by TAG lipase. The FFA can then be degraded in the β-oxidation pathway. This pathway requires four enzymatic steps (for a review, see reference ). In Y. lipolytica, six genes (POX1 to POX6) that code for acyl-CoA oxidases are involved in the second step of β-oxidation (, ). Proteins encoded by the genes in parentheses were found to be associated with lipid particles (LB) in Y. lipolytica.
Paper: Control of Lipid Accumulation in the Yeast Yarrowia lipolytica . Athanasios Beopoulos, et al. Appl Environ Microbiol. 2008 Dec;74(24):7779-7789. PMC2607157, F1
Pathway figure: Overview of different pathways involved in FA synthesis and storage and degradation of neutral lipids
